Organism: Homo sapiens
Location: Cell membrane; Lipid-anchor; GPI-anchor; Secreted
General function: Involved in receptor binding
Specific function: Has no effect on basal glucose uptake but enhances insulin-stimulated glucose uptake in adipocytes. Increases AKT phosphorylation in the absence and presence of insulin. May play a role in the defense system against microorganisms. May specifically recognize carbohydrate chains of pathogens and bacterial components containing galactofuranosyl residues, in a calcium-dependent manner. May be involved in iron metabolism

## Associated metabolites
Calcium; Fe2+

## Gene Ontology
Function: protein binding; receptor binding; binding
Process: regulation of biological process; regulation of cellular process; signal transduction; biological regulation

## References
PMID 14702039, PMID 15489334, PMID 16710414, PMID 12975309, PMID 11747454, PMID 11181563, PMID 11313366, PMID 14720597, PMID 16531507, PMID 17621593

Protein: Intelectin-1 (gene ITLN1, UniProt Q8WWA0, HMDBP07744, locus 1q21.3); also called Endothelial lectin HL-1, Galactofuranose-binding lectin, ITLN-1, Intestinal lactoferrin receptor, Omentin